Pathway: coenzyme A biosynthesis
Organism: Bradyrhizobium diazoefficiens (strain JCM 10833 / BCRC 13528 / IAM 13628 / NBRC 14792 / USDA 110)

Class: Cofactor biosynthesis

Sub-pathway: CoA from (R)-pantothenate
Step 1 of 5: Pantothenate kinase, gene coaA (blr0656), UniProt Q89WM2, EC 2.7.1.33
  (R)-pantothenate + ATP = (R)-4'-phosphopantothenate + ADP + H(+) [RHEA:16373]
  Location: Cytoplasm
  Evidence for the pathway: by sequence model
Step 4 of 5: Phosphopantetheine adenylyltransferase, gene coaD (bll4693), UniProt Q89L55, EC 2.7.7.3
  (R)-4'-phosphopantetheine + ATP + H(+) = 3'-dephospho-CoA + diphosphate [RHEA:19801]
  Cofactors: Mg(2+)
  Location: Cytoplasm
  Evidence for the pathway: by sequence model
Step 5 of 5: Dephospho-CoA kinase, gene coaE (blr0639), UniProt Q89WN9, EC 2.7.1.24
  3'-dephospho-CoA + ATP = ADP + CoA + H(+) [RHEA:18245]
  Location: Cytoplasm
  Function: Catalyzes the phosphorylation of the 3'-hydroxyl group of dephosphocoenzyme A to form coenzyme A.
  Evidence for the pathway: by sequence model
